7-dihydroxy-bacteriochlorophyllide-d (cpd36355) in ModelSEED biochemistry

formula C33H30MgN4O6R3, charge -1; SMILES *Cc1c2c3[n]4c1=CC1=[N]5->[Mg]46<-[N]4=C(C=3CC2=O)[C@@H](CCC(=O)[O-])[C@H](C)C4=Cc2c(C)c(C(C)O)c([n]26)C=C5C(C(O)O)=C1CC(*)*

Synonyms: a 71,71-dihydroxybacteriochlorophyllide d

MetaCyc 7-dihydroxy-bacteriochlorophyllide-d

Formed in:
- H2O + S-Adenosyl-L-methionine + 7-hydroxy-bacteriochlorophyllide-d <=> L-Methionine + H+ + 5'-Deoxyadenosine + 7-dihydroxy-bacteriochlorophyllide-d (rxn42273)
Consumed in:
- 7-dihydroxy-bacteriochlorophyllide-d <=> H2O + Bacteriochlorophyllide-f (rxn48148)